Organism: Bacillus subtilis 168
Source: DBTBS 4.1

Genes
Genes Synonyms Direction Genome position Function COG ID
comGA
- 2559007..2560077 COG2804NU
comGB
- 2557983..2558954 COG1459NU
comGC
- 2557673..2557969 COG4537U
comGD
- 2557252..2557683

 
comGE
- 2556921..2557268

 
comGF
- 2556512..2556895 COG4940U
comGG
- 2556137..2556511

 
yqzE
- 2555887..2556066

 

Operon evidence: S1 nuclease mapping; Northern blotting (5.0 kb transcript)
Reference: Albano M, et al. (1989), Albano M & Dubnau DA (1989)

Promoters

Binding factor Regulation Location Absolute position Binding seq.(cis-element) Experimental evidence
ComK Positive -104:-69 2560165..2560200 TCTTTTTTCTTGCCAGAAAGAATTGGTTTTTCAGCA Guillen N, et al. (1989): DB RG
Roggiani M, et al. (1990): RG DB
Kong L, et al. (1993): RG DB
Kong L & Dubnau D (1994): RG DB
Van Sinderen D, et al. (1994): DB RG
Van Sinderen D, et al. (1995): GS RG OV
Msadek T, et al. (1995): Two-Component Signal Transduction, pp. 447-471: DB RG
Hahn J, et al. (1996): DB OV RG
Hamoen LW, et al. (1998): FT
Berka RM, et al. (2002): AR HM
ComK Positive -69:-32 2560128..2560165 ATATAACATCTCACAAAATCACGTTTTCCCTGTTTGAT Guillen N, et al. (1989): DB RG
Roggiani M, et al. (1990): RG DB
Kong L, et al. (1993): RG DB
Kong L & Dubnau D (1994): RG DB
Van Sinderen D, et al. (1994): DB RG
Van Sinderen D, et al. (1995): GS RG OV
Msadek T, et al. (1995): Two-Component Signal Transduction, pp. 447-471: DB RG
Hahn J, et al. (1996): DB OV RG
Hamoen LW, et al. (1998): FT
Berka RM, et al. (2002): AR HM
ComZ Negative ND ND ND Ogura M & Tanaka T (2000): DB RG
SigA Promoter -49:+17 2560080..2560145 ACGTTTTCCCTGTTTGATTACCTTTTCTTCTTTTTCTACAATATGCGTTGAAAGGAGAGGGAATCA Albano M, et al. (1989): PE

Terminator

Terminator sequence Absolute position Position from stop codon Free energy [kcal/mol] Downstream of
GAACAGTACCTGTGCGAGCGGGTACCTTTTTTTTGCTTCTT
     >>>>>>>>    <<<<<<<<
2555659..2555678
209..228
-16.1
yqzE

Regulated operon: comGABCDEFG-yqzE
